# 4-Deoxy-4-sulfo-D-erythrulose
KEGG compound C22511

Properties:
* Formula: C4H8O6S
* Exact mass: 184.0042
* Mol weight: 184.17

Reactions:
* 4-Deoxy-4-sulfo-D-erythrulose + D-Glyceraldehyde 3-phosphate <=> D-Xylulose 5-phosphate + Sulfoacetaldehyde (R13001, EC 2.2.1.15)
* 4-Deoxy-4-sulfo-D-erythrose <=> 4-Deoxy-4-sulfo-D-erythrulose (R13008, EC 5.3.1.37)

Pathways:
* Sulfoquinovose metabolism (map00566)
* Metabolic pathways (map01100)

Modules:
* Sulfoquinovose degradation, beta-sulfoquinovose => isethionate (M01052)

Cross-references:
* PubChem: 497619870
